Tyrosine metabolism ( Tyrosine metabolism )

Organism: Homo sapiens
Source: INOH (Pathway Commons 12) MI0036863; GO: obsolete tyrosine metabolic process (GO:0006570)

Sub-pathways:
- 2-Oxo-glutaric acid + L-Tyrosine = L-Glutamic acid + 4-Hydroxy-phenyl-pyruvic acid ( Tyrosine metabolism ) (followed by: ; ; )
- NAD+ + 3,4-Dihydroxy-mandelaldehyde + H2O = NADH + 3,4-Dihydroxy-mandelic acid ( Tyrosine metabolism ) (followed by: )
- NAD+ + 3,4-Dihydroxy-phenyl-acetaldehyde + H2O = NADH + 3,4-Dihydroxy-phenyl-acetic acid ( Tyrosine metabolism ) (followed by: )
- NAD+ + 3-Methoxy-4-hydroxy-phenyl-glycolaldehyde + H2O = NADH + 3-Methoxy-4-hydroxy-mandelic acid ( Tyrosine metabolism )
- NAD+ + 3-Methoxy-4-hydroxy-phenyl-acetaldehyde + H2O = NADH + Homovanillic acid ( Tyrosine metabolism )
- NAD+ + 4-Hydroxy-phenyl-acetaldehyde + H2O = NADH + 4-Hydroxy-phenyl-acetic acid ( Tyrosine metabolism )
- NAD+ + 3,4-Dihydroxy-phenyl-ethyleneglycol = NADH + 3,4-Dihydroxy-mandelaldehyde ( Tyrosine metabolism )

Steps in order:

(1) Oxidation/reduction
5,6,7,8-Tetrahydro-biopterin + L-Tyrosine + O2 -> H2O + L-Dopa + 6,7-Dihydro-biopterin
Compartment: cell
Catalysed by: TH
Followed by: step 2

(2) Lyase process
L-Dopa -> CO2 + Dopamine
Compartment: cell
Catalysed by: DDC
Followed by: step 3, step 11, step 9

(3) Oxidation/reduction
O2 + Dopamine + L-Ascorbic acid -> L-Noradrenaline + L-Dehydro-ascorbic acid + H2O
Compartment: cell
Catalysed by: DBH
Where:
  L-Noradrenaline = (R)-noradrenaline
Followed by: step 6, step 4, step 8

(4) Methylation reaction
S-Adenosyl-L-methionine + L-Noradrenaline -> S-Adenosyl-L-homocysteine + L-Normetanephrine
Compartment: cell
Catalysed by: COMT
Followed by: step 5

(5) Oxidation/reduction
L-Normetanephrine + O2 + H2O -> 3-Methoxy-4-hydroxy-phenyl-glycolaldehyde + NH3 + H2O2
Compartment: cell
Catalysed by: MAOA | MAOB

(6) Methylation reaction
L-Noradrenaline + S-Adenosyl-L-methionine -> L-Adrenaline + S-Adenosyl-L-homocysteine
Compartment: cell
Catalysed by: PNMT
Where:
  L-Adrenaline = (R)-adrenaline
Followed by: step 7

(7) Methylation reaction
L-Adrenaline + S-Adenosyl-L-methionine -> L-Metanephrine + S-Adenosyl-L-homocysteine
Compartment: cell
Catalysed by: COMT

(8) Oxidation/reduction
H2O + O2 + L-Noradrenaline -> NH3 + 3,4-Dihydroxy-mandelaldehyde + H2O2
Compartment: cell
Catalysed by: MAOB | MAOA

(9) Methylation reaction
S-Adenosyl-L-methionine + Dopamine -> 3-Methoxy-tyramine + S-Adenosyl-L-homocysteine
Compartment: cell
Catalysed by: COMT
Followed by: step 10

(10) Oxidation/reduction
H2O + O2 + 3-Methoxy-tyramine -> 3-Methoxy-4-hydroxy-phenyl-acetaldehyde + NH3 + H2O2
Compartment: cell
Catalysed by: MAOA | MAOB
Where:
  3-Methoxy-4-hydroxy-phenyl-acetaldehyde = (4-hydroxy-3-methoxyphenyl)acetaldehyde

(11) Oxidation/reduction
H2O + Dopamine + O2 -> 3,4-Dihydroxy-phenyl-acetaldehyde + H2O2 + NH3
Compartment: cell
Catalysed by: MAOB | MAOA

(12) Oxidation/reduction
4-Hydroxy-phenyl-pyruvic acid + O2 -> 2,5-Dihydroxy-phenyl-acetic acid + CO2
Compartment: cell
Catalysed by: HPD
Followed by: step 13

(13) Oxidation/reduction
O2 + 2,5-Dihydroxy-phenyl-acetic acid -> 4-Maleyl-acetoacetic acid
Compartment: cell
Catalysed by: HGD
Followed by: step 14

(14) Isomerization
4-Maleyl-acetoacetic acid -> 4-Fumaryl-acetoacetic acid
Compartment: cell
Catalysed by: GSTZ1
Followed by: step 15

(15) Hydrolysis
H2O + 4-Fumaryl-acetoacetic acid -> Fumaric acid + Acetoacetic acid
Compartment: cell
Catalysed by: FAH

(16) Lyase process
L-Tyrosine -> Tyramine + CO2
Compartment: cell
Catalysed by: DDC
Followed by: step 17, step 19, step 18

(17) Oxidation/reduction
O2 + H2O + Tyramine -> 4-Hydroxy-phenyl-acetaldehyde + NH3 + H2O2
Compartment: cell
Catalysed by: MAOB | MAOA

(18) Oxidation/reduction
O2 + Tyramine -> H2O + Dopamine
Compartment: cell
Catalysed by: TYR

(19) Oxidation/reduction
H2O + O2 + Tyramine -> NH3 + 4-Hydroxy-phenyl-acetaldehyde + H2O2
Compartment: cell
Catalysed by: ABP1 (AOC1) | AOC2 | AOC3

(20) Methylation reaction
3,4-Dihydroxy-mandelic acid + S-Adenosyl-L-methionine -> S-Adenosyl-L-homocysteine + 3-Methoxy-4-hydroxy-mandelic acid
Compartment: cell
Catalysed by: COMT

(21) Methylation reaction
3,4-Dihydroxy-phenyl-acetic acid + S-Adenosyl-L-methionine -> S-Adenosyl-L-homocysteine + Homovanillic acid
Compartment: cell
Catalysed by: COMT

Genes (sub-pathways included) (28): ADH1A, ADH1B, ADH1C, ADH4, ADH5, ADH6, ADH7, ADHFE1, ALDH1A3, ALDH3A1, ALDH3B1, ALDH3B2, AOC1, AOC2, AOC3, COMT, DBH, DDC, FAH, GSTZ1, HGD, HPD, MAOA, MAOB, PNMT, TAT, TH, TYR